A biochemical reaction

## Equation
Nicotinamide + H2O <=> Nicotinate + Ammonia

## Compounds
- H2O (C00001, H2O)
- Ammonia (C00014, NH3)
- Nicotinamide (C00153, C6H6N2O)
- Nicotinate (C00253, C6H5NO2)

## Substrate-product pairs
- Nicotinamide / Nicotinate (RC00100)

## Pathways
- Nicotinate and nicotinamide metabolism (map00760)
- Metabolic pathways (map01100)
- Biosynthesis of cofactors (map01240)

This reaction is nicotinamide amidohydrolase.
KEGG reaction R01268

## Enzymes
- nicotinamidase (EC 3.5.1.19)

## Orthologs
- nicotinamidase (PNC1, K01440): budding yeast PNC1
- nicotinamidase/pyrazinamidase (pncA, K08281): E. coli pncA
- nicotinamidase (NIC1, K28925): Arabidopsis NIC1
- nicotinamidase (NIC2_3, K28926): Arabidopsis NIC3, NIC2

## Cross-references
- RHEA: 14548
